Target: mitogen-activated protein kinase kinase kinase 6
Class: enzyme
Family: STE11 family
Genes: human MAP3K6; mouse Map3k6; rat Map3k6

Ligands:
compound 10 [PMID: 23147077] (inhibitor, inhibition; pIC50 6.3; human; PMID 23147077)